GJA1 (gap junction protein, alpha 1, 43kDa)
Signalling relations curated in SPIKE. Organism: Homo sapiens.

Interacts with: CSNK1D (IP) [PMID 16189514]; SRC (IP) [PMID 16189514]; CAV1 (IP) [PMID 16189514]; TJP1 (Y2H) [PMID 9707407, 17145710]; GJA5 (IP) [PMID 16189514]; S100A1 (IP) [PMID 16189514]; MAPK7 (IP) [PMID 16189514]